Ortholog: cGAMP-activated phospholipase
KEGG ortholog K06900
Symbol: capV
EC: 3.1.1.32, 3.1.1.-

Reactions catalysed:
* Phosphatidylcholine + H2O <=> 2-Acyl-sn-glycero-3-phosphocholine + Fatty acid (R01316)
* Phosphatidylethanolamine + H2O <=> 2-Acyl-sn-glycero-3-phosphoethanolamine + Fatty acid (R02054)
* Phosphatidylserine + H2O <=> 2-Acyl-sn-glycero-3-phosphoserine + Fatty acid (R04034)
* Phosphatidylcholine + H2O <=> 2-Acyl-sn-glycero-3-phosphocholine + (9Z,12Z,15Z)-Octadecatrienoic acid (R07860)

Pathways:
* Glycerophospholipid metabolism (map00564)
* alpha-Linolenic acid metabolism (map00592)
* Metabolic pathways (map01100)
* Biosynthesis of secondary metabolites (map01110)

Functional classification:
* Enzymes > 3. Hydrolases > 3.1  Acting on ester bonds > 3.1.1  Carboxylic-ester hydrolases > 3.1.1.32  phospholipase A1

Cross-references:
* COG: COG3621
* GO: 0052740 0052739 0008970

References:
* Severin GB et al. Direct activation of a phospholipase by cyclic GMP-AMP in El Tor Vibrio cholerae. Proc Natl Acad Sci U S A 115:E6048-E6055 (2018) doi:10.1073/pnas.1801233115
* Whiteley AT et al. Bacterial cGAS-like enzymes synthesize diverse nucleotide signals. Nature 567:194-199 (2019) doi:10.1038/s41586-019-0953-5
